salinosporamide A biosynthesis (MetaCyc pathway; reactions matched in BKMS-react)

- chorismate mutase (EC 5.4.99.5) [Saccharomyces cerevisiae S288C ARO7; Escherichia coli K-12 pheA, tyrA; Arabidopsis thaliana CM1, CM2, CM3; Bacillus subtilis subsp. subtilis str. 168 aroA, aroH]: Chorismate = prephenate
   note: natural substrates
   ids: KEGG R01715; MetaCyc CHORISMATEMUT-RXN; SABIO-RK 1827; BRENDA BR252
- adenosyl-fluoride synthase (EC 2.5.1.63); adenosyl-chloride synthase (EC 2.5.1.94): S-adenosyl-L-methionine + chloride = 5-deoxy-5-chloroadenosine + L-methionine
   note: natural substrates
   ids: MetaCyc RXN-11714; BRENDA BR49404
- purine-nucleoside phosphorylase (EC 2.4.2.1) [Homo sapiens LACC1, PNP; Mus musculus Lacc1, Pnp; Saccharomyces cerevisiae S288C PNP1; Escherichia coli K-12 deoD, pgeF, ppnP, xapA; Bacillus subtilis subsp. subtilis str. 168 deoD, pgeF, punA]; S-methyl-5'-thioadenosine phosphorylase (EC 2.4.2.28) [Homo sapiens LACC1, MTAP; Mus musculus Lacc1, Mtap; Saccharomyces cerevisiae S288C MEU1; Escherichia coli K-12 pgeF]: 5'-chloro-5'-deoxy-adenosine + phosphate = 5-chloro-5-deoxy-D-ribose 1-phosphate + adenine
   note: natural substrates
   ids: MetaCyc RXN-11715; SABIO-RK 12997; BRENDA BS418316
-  (EC 3.1.3): 5-chloro-5-deoxyribose 1-phosphate + H2O = 5-chloro-5-deoxy-D-ribose + phosphate
   note: natural substrates
   ids: MetaCyc RXN-11716
-  (EC 4.1.1): 5-chloro-4-hydroxy-2-oxopentanoate + coenzyme A + oxidized ferredoxin [iron-sulfur] cluster = 4-chloro-3-hydroxybutyryl-CoA + CO2 + reduced ferredoxin [iron-sulfur] cluster + H+
   note: natural substrates, generic, protein
   ids: MetaCyc RXN-11718
-  (EC 1.1.1): chloroethylmalonyl-CoA + NAD+ = 4-chloro-crotonyl-CoA + CO2 + NADH
   note: natural substrates
   ids: MetaCyc RXN-11720
-  (EC 2.3.1): acetyl-CoA + chloroethylmalonyl-CoA + L-3-cyclohex-2'-enylalanine + oxidized electron carrier + H+ = salinosporamide A + coenzyme A + CO2 + reduced two electron carrier
   note: natural substrates, generic
   ids: MetaCyc RXN-11725
-  (EC 2.6.1): 3-[(1S)-cyclohex-3-en-1-yl)]-2-oxopropanoate + aminated amino group donor = L-3-cyclohex-2'-enylalanine + deaminated amino group donor
   note: natural substrates, generic
   ids: MetaCyc RXN-11724
- no enzyme assigned: prephenate + reduced two electron carrier = dehydroprephenate + oxidized electron carrier
   note: natural substrates, generic
   ids: MetaCyc RXN-11721
- no enzyme assigned: 5-chloro-5-deoxy-D-ribose + NAD+ = 5-chloro-5-deoxy-D-ribono-gamma-lactone + NADH + H+
   note: natural substrates
   ids: MetaCyc RXN-11712
-  (EC 4.2.1): 4-chloro-3-hydroxybutyryl-CoA = 4-chloro-crotonyl-CoA + H2O
   note: natural substrates
   ids: MetaCyc RXN-11719
- no enzyme assigned: 3-(cyclohexa-1,3-dien-1-yl)-2-oxopropanoate + reduced two electron carrier = 3-[(1S)-cyclohex-3-en-1-yl)]-2-oxopropanoate + oxidized electron carrier
   note: natural substrates, generic
   ids: MetaCyc RXN-11723
- no enzyme assigned: H+ + dehydroprephenate = 3-(cyclohexa-1,3-dien-1-yl)-2-oxopropanoate + CO2 + H2O
   note: natural substrates
   ids: MetaCyc RXN-11722
- no enzyme assigned: 5-chloro-5-deoxy-D-ribono-gamma-lactone + H2O = H+ + 5-chloro-5-deoxy-D-ribonate
   note: natural substrates
   ids: MetaCyc RXN-11713
-  (EC 4.2.1): 5-chloro-5-deoxy-D-ribonate = 5-chloro-4-hydroxy-2-oxopentanoate + H2O
   note: natural substrates
   ids: MetaCyc RXN-11717
Gene names in square brackets are Swiss-Prot proteins with that EC number.